St8sia4, ST8 alpha-N-acetyl-neuraminide alpha-2,8-sialyltransferase 4 (Rattus norvegicus)
============================================================

Lipid-related gene in the LIPID MAPS Proteome Database (LMP012881). Gene ID 116696. UniProt A1KQY6.

Synonyms: Siat8d;
Map Location: 9q36
Summary: enzyme involved in polysialylation of N-CAM [RGD, Feb 2006]
Reactome pathways: Asparagine N-linked glycosylation; Axon guidance; Biosynthesis of the N-glycan precursor (dolichol lipid-linked oligosaccharide, LLO) and transfer to a nascent protein; Developmental Biology; Metabolism of proteins; NCAM1 interactions; NCAM signaling for neurite out-growth; Post-translational protein modification; Sialic acid metabolism; Synthesis of substrates in N-glycan biosythesis
GO function: alpha-N-acetylneuraminate alpha-2,8-sialyltransferase activity (IEA); sialyltransferase activity (TAS)
GO process: ganglioside biosynthetic process (IEA); negative regulation of cell adhesion (TAS); N-glycan processing (IEA); sialylation (TAS)
GO component: Golgi apparatus (IEA); integral component of membrane (IEA)
Domains: Glycosyl transferase, family 29